Sphingolipid biosynthesis and metabolic pathways
Sphingolipid Metabolism and Signalling Pathways in Heart Failure: From Molecular Mechanism to Therapeutic Potential. Meng Zhao, et al. J Inflamm Res. 2025;18(NA). PMC12034266, F1

Overview of sphingolipid biosynthesis and metabolic pathways. The major processes of sphin-golipid metabolism include the de novo synthesis pathway, salvage pathway, degradation pathway, SM synthesis pathway, GSL synthesis pathway as well as C1P synthesis pathway. (a) De novo synthesis is initiated by the SPT complex, which completes a series of enzymatic reactions in the ER to produce Cer, which serves as a central hub for other sphingolipid pathways. (b) Cer is shut-tled via vesicular transport to the cytosolic side of the Golgi, where it is converted to GlcCer in the presence of UGCG and transported by FAPP2 into the TGN for further generation of a variety of GSLs. (c) Simultaneously, Cer gen-erates S1P in the presence of CDases and SPHKs. S1P is further degraded into hexadecenal and ethanolamine phosphate through the catalytic action of SGPL1, completing the degradation pathway. Additionally, S1P can be reversed to sphingosine (Sph) by the combined action of SGPPs and PLPPs, allowing its participation in the salvage pathway. Cer is transported to the trans-Golgi complex by CERT. Here, a portion of Cer is catalytically activated by SMS1 to generate SM and DAG; another portion is phosphorylated to C1P by CERK. (d) Alternatively, Cer is converted to acylceramide catalyzed by DGATs, for storage in lipid droplets. (e) Lipids accumulate in the plasma membrane, forming lipid rafts

Text mining of the figure suggests these Homo sapiens genes: KDSR, DEGS1, SGPL1, CERK, UGCG
